Relations of Homo sapiens KLHL10 in Comparative Toxicogenomics Database, through Pathway Commons
Pathway Commons computed the links between genes from records about chemicals. Many just mean that two genes share a chemical or a treatment in the cited papers.

KLHL10 has its expression controlled by INS [PMID 28628672].
KLHL10 is affected by 3-isobutyl-1-methyl-7H-xanthine [PMID 28628672]; 4,4'-sulfonyldiphenol [PMID 28628672]; Diallyl sulfide [PMID 36758788]; aristolochic acid A [PMID 33212167]; benzo[a]pyrene [PMID 27901495]; bis(2-ethylhexyl) phthalate [PMID 31163220]; bisphenol A [PMID 28628672]; dexamethasone [PMID 28628672]; diallyl disulfide [PMID 36758788]; indometacin [PMID 28628672]; methotrexate [PMID 24449571].